sophoricoside
Mus musculus, Comparative Toxicogenomics Database, MeSH C120642

Sophoricoside results in decreased expression of:
- Cdh1, Esr1, Itgb3, Mmp2 (PMID 24877640)

Sophoricoside results in increased expression of:
- Pgr (PMID 24877640)

Interactions in context:
- sophoricoside inhibits the reaction [1-Methyl-4-phenyl-1,2,3,6-tetrahydropyridine results in increased expression of AIF1 protein] (PMID 37741537)
- dorsomorphin inhibits the reaction [sophoricoside inhibits the reaction [1-Methyl-4-phenylpyridinium results in increased expression of BAX protein]] (PMID 37741537)
- Sirolimus inhibits the reaction [sophoricoside inhibits the reaction [1-Methyl-4-phenylpyridinium results in increased expression of BAX protein]] (PMID 37741537)
- sophoricoside inhibits the reaction [1-Methyl-4-phenyl-1,2,3,6-tetrahydropyridine results in increased expression of BAX protein] (PMID 37741537)
- sophoricoside inhibits the reaction [1-Methyl-4-phenylpyridinium results in increased expression of BAX protein] (PMID 37741537)
- dorsomorphin inhibits the reaction [sophoricoside inhibits the reaction [1-Methyl-4-phenylpyridinium results in decreased expression of BCL2 protein]] (PMID 37741537)
- Sirolimus inhibits the reaction [sophoricoside inhibits the reaction [1-Methyl-4-phenylpyridinium results in decreased expression of BCL2 protein]] (PMID 37741537)
- sophoricoside inhibits the reaction [1-Methyl-4-phenyl-1,2,3,6-tetrahydropyridine results in decreased expression of BCL2 protein] (PMID 37741537)
- sophoricoside inhibits the reaction [1-Methyl-4-phenylpyridinium results in decreased expression of BCL2 protein] (PMID 37741537)
- sophoricoside inhibits the reaction [1-Methyl-4-phenylpyridinium results in increased cleavage of CASP3 protein] (PMID 37741537)
- sophoricoside inhibits the reaction [1-Methyl-4-phenyl-1,2,3,6-tetrahydropyridine results in increased expression of IL6 mRNA] (PMID 37741537)
- sophoricoside inhibits the reaction [Lipopolysaccharides results in increased expression of IL6 mRNA] (PMID 37741537)
- sophoricoside inhibits the reaction [Lipopolysaccharides results in increased expression of IL6 protein] (PMID 37741537)
- sophoricoside inhibits the reaction [1-Methyl-4-phenylpyridinium results in increased phosphorylation of MTOR protein] (PMID 37741537)
- sophoricoside inhibits the reaction [1-Methyl-4-phenyl-1,2,3,6-tetrahydropyridine results in decreased expression of and results in increased phosphorylation of NFKBIA protein] (PMID 37741537)
- sophoricoside inhibits the reaction [Lipopolysaccharides results in decreased expression of and results in increased phosphorylation of NFKBIA protein] (PMID 37741537)
- sophoricoside inhibits the reaction [1-Methyl-4-phenyl-1,2,3,6-tetrahydropyridine results in increased expression of NOS2 mRNA] (PMID 37741537)
- sophoricoside inhibits the reaction [Lipopolysaccharides results in increased expression of NOS2 mRNA] (PMID 37741537)
- sophoricoside inhibits the reaction [Lipopolysaccharides results in increased expression of NOS2 protein] (PMID 37741537)
- sophoricoside inhibits the reaction [1-Methyl-4-phenyl-1,2,3,6-tetrahydropyridine results in increased expression of PTGS2 mRNA] (PMID 37741537)
- sophoricoside inhibits the reaction [Lipopolysaccharides results in increased expression of PTGS2 mRNA] (PMID 37741537)
- sophoricoside inhibits the reaction [Lipopolysaccharides results in increased expression of PTGS2 protein] (PMID 37741537)
- sophoricoside inhibits the reaction [1-Methyl-4-phenyl-1,2,3,6-tetrahydropyridine results in increased phosphorylation of RELA protein] (PMID 37741537)
- sophoricoside inhibits the reaction [Lipopolysaccharides results in increased phosphorylation of RELA protein] (PMID 37741537)
- sophoricoside inhibits the reaction [1-Methyl-4-phenyl-1,2,3,6-tetrahydropyridine results in decreased expression of TH protein] (PMID 37741537)
- sophoricoside inhibits the reaction [1-Methyl-4-phenyl-1,2,3,6-tetrahydropyridine results in increased expression of TNF mRNA] (PMID 37741537)
- sophoricoside inhibits the reaction [Lipopolysaccharides results in increased expression of TNF mRNA] (PMID 37741537)
- sophoricoside inhibits the reaction [Lipopolysaccharides results in increased expression of TNF protein] (PMID 37741537)

Effects on cell and tissue processes:
- sophoricoside inhibits the reaction [1-Methyl-4-phenylpyridinium results in decreased cellular metabolic process], in Dopaminergic Neurons, Cell Line (PMID 37741537)
- sophoricoside inhibits the reaction [[1-Methyl-4-phenyl-1,2,3,6-tetrahydropyridine results in increased cytokine production involved in inflammatory response] which results in increased expression of IL6 mRNA], in Mesencephalon (PMID 37741537)
- sophoricoside inhibits the reaction [[1-Methyl-4-phenyl-1,2,3,6-tetrahydropyridine results in increased cytokine production involved in inflammatory response] which results in increased expression of NOS2 mRNA], in Mesencephalon (PMID 37741537)
- sophoricoside inhibits the reaction [[1-Methyl-4-phenyl-1,2,3,6-tetrahydropyridine results in increased cytokine production involved in inflammatory response] which results in increased expression of PTGS2 mRNA], in Mesencephalon (PMID 37741537)
- sophoricoside inhibits the reaction [[1-Methyl-4-phenyl-1,2,3,6-tetrahydropyridine results in increased cytokine production involved in inflammatory response] which results in increased expression of TNF mRNA], in Mesencephalon (PMID 37741537)
- sophoricoside inhibits the reaction [1-Methyl-4-phenyl-1,2,3,6-tetrahydropyridine results in increased inflammatory response], in Mesencephalon (PMID 37741537)
- sophoricoside inhibits the reaction [[1-Methyl-4-phenyl-1,2,3,6-tetrahydropyridine results in increased microglial cell activation] which results in increased inflammatory response], in Mesencephalon, Microglia (PMID 37741537)
- sophoricoside inhibits the reaction [1-Methyl-4-phenyl-1,2,3,6-tetrahydropyridine results in decreased locomotory exploration behavior] (PMID 37741537)
- sophoricoside inhibits the reaction [1-Methyl-4-phenyl-1,2,3,6-tetrahydropyridine results in increased microglial cell activation], in Mesencephalon, Microglia (PMID 37741537)
- sophoricoside inhibits the reaction [1-Methyl-4-phenyl-1,2,3,6-tetrahydropyridine results in increased neuron apoptotic process], in Mesencephalon, Neurons (PMID 37741537)
- sophoricoside inhibits the reaction [1-Methyl-4-phenyl-1,2,3,6-tetrahydropyridine results in increased neuron death], in Substantia Nigra, Dopaminergic Neurons (PMID 37741537)
- sophoricoside inhibits the reaction [[1-Methyl-4-phenyl-1,2,3,6-tetrahydropyridine results in increased neuron death] which results in decreased expression of TH protein], in Substantia Nigra, Dopaminergic Neurons (PMID 37741537)
